Possible Mus musculus genes, matched automatically to the figure's text: Caf, hs, Cd4

Caption: Model: FGFR blockade reverses T cell exclusion and ICT resistance by modulating CAFs. Blocking FGFR by FGFR inhibitor (FGFRi) suppresses the activation of MAPK/ERK signaling pathway in CAFs, thereby inhibiting the proliferation, migration and secretion of VCAM-1 of CAFs, leading to the breakage of physical and chemical barriers built by CAFs to prevent T cell infiltration. Notably, FGFRi improves ICT efficacy by increasing the infiltration of anti-tumor immune cells such as CD8+ T cells and M1 macrophages, inhibiting the infiltration of pro-tumor immune cells such as MDSC and M2 macrophages, and enhancing anti-tumor activity of CTLs in tumors.
Paper: FGFR blockade boosts T cell infiltration into triple-negative breast cancer by regulating cancer-associated fibroblasts. Yushen Wu, et al. Theranostics. 2022;12(10):4564-4580. PMC9254240, F7
Pathway figure: FGFR blockade boosts T cell infiltration into triple-negative breast cancer by regulating cancer-associated fibroblasts
